A glycan

## Properties
  Mass: 1317.2
  Composition: (Gal)3 (GalNAc)1 (GlcNAc)3

Name of this glycan: (Gal)3 (GalNAc)1 (GlcNAc)3
KEGG glycan G05645

## Cross-references
  CCSD
  GlyTouCan: G35419IZ
  JCGGDB: JCGG-STR011815
